Causal activity model. Organism: Mus musculus.

1. activity of Ccdc85c [PMID 37352102]
   occurs in: radial glial cell [PMID 37352102]
   is causally upstream of or within cell population proliferation [PMID 37352102]

2. activity of Ccdc85c [PMID 37352102]
   is causally upstream of or within radial glial cell differentiation [PMID 37352102]

3. activity of Ccdc85c [PMID 37352102]
   is causally upstream of or within establishment of cell polarity [PMID 37352102]

4. activity of Ccdc85c [PMID 37352102]
   is causally upstream of or within Notch signaling pathway [PMID 37352102]

5. activity of Ccdc85c [PMID 37352102]
   is causally upstream of or within establishment of protein localization [PMID 37352102]

6. protein binding, enabled by Ccdc85c [PMID 37352102]

7. protein binding, enabled by Pard3 [PMID 37352102]

Gene products: Ccdc85c, Pard3

Model: Ccdc85c, Pard3 mouse PMID:37352102